L-glutamine degradation I

Organism: Arabidopsis thaliana
Source: AraCyc PMN 17

Steps:
1. L-glutamine + H2O => L-glutamate + ammonia + H+ (EC 3.5.1.38, 3.5.1.2; GLUTAMIN-RXN)
   enzyme: Probable isoaspartyl peptidase/L-asparaginase 2, encoded by AT3G16150
   enzyme: glutaminase, encoded by PDX2 (AT5G60540); evidence: PMID 17468224. Note: The protein encoded by the Arabidopsis thaliana gene PDX2 was shown to have glutaminase activity [PMID 17468224]. Mutants defective in this gene are arrested at the globular stage of embryo development.

Genes (21): ASPGB1, PDX2, GLU1, GLU2, PDX1.2, RSR4, PDX1L4, PDX1.1, CARB, CARA, ASN1, ASN2, ASN3, AT2G03667, emb2742, AT1G30820, AT2G34890, AT4G20320, AT4G02120, AT1G63660, AT-HF

Identifier: GLUTAMINDEG-PWY
Pathway class: L-glutamine Degradation
Linked pathways: L-glutamate -> L-glutamate degradation I
References: PMID 11130979, 12963351, 11786258, 18459799

Summary:
Supporting evidence for this pathway in Arabidopsis thaliana col: This pathway is on the list of Accept-If-Predicted Pathways (AIPP) generated for the COMET project, which includes pathways that are present widely throughout the plant kingdom. The AIPP list contains pathways that are automatically accepted if they are predicted for any plant species database. However, AIPP pathways are not automatically imported into databases if they are not predicted by the Pathologic program. Summary from MetaCyc: General Background L-glutamine is the amino group donor for many cellular biosynthetic reactions and serves as a storage reservoir of ammonia, playing an important role in nitrogen metabolism. In eukaryotes, L-glutamine is converted to L-glutamate by glutaminase, the enzyme responsible for L-glutamine catabolism. In plants, bacteria, and archaea, L-glutamine can also be converted to L-glutamate by the reversible glutamate synthase reaction, also known as GOGAT for glutamine: α-oxoglutarate aminotransferase (see pathway L-glutamine degradation II). About This Pathway Glutaminases are present in both eukaryotes and prokaryotes and play important roles in nitrogen metabolism by effecting glutamine breakdown. Many microorgansisms can grow with L-glutamine as the sole source of carbon and nitrogen. The catabolism of glutamine in mammals is initiated by mitochondrial glutaminases. Mammals typically express two forms of mitochondrial glutaminase. The liver type glutaminase is expressed only in adult liver tissue, while the kidney type glutaminase is expressed in kidney, brain, intestine, immune system cells, and in many transformed cells, as well as fetal liver cells [PMID 11130979] Eukaryotic glutaminases differ in properties from those of prokaryotes. The mammalian enzyme is encoded by a single gene and expressed as a proenzyme with a mitochondrial targeting signal [PMID 12963351]. Upon entering the mitochondrion the protein is processed into two different forms. Upon activation by phosphate, the two subunits form a heterotetramer, composed of one large subunit and three of the smaller subnits [PMID 2211660, 7836378]. Most prokaryotic enzymes are different, forming a regular homodimer, although a phosphate-activated glutaminase has been characterized from the bacterium Sporosarcina pasteurii [PMID 11786258]. Two enzymes able to degrade L-glutamine, glutaminase A and glutaminase B, were purified from Escherichia coli B str. REL606; no mutants were identified at the time, and thus the identity of the genes encoding them has not been established. Recently, two genes encoding glutaminases with properties resembling those of glutaminase A and B have been identified in Escherichia coli [PMID 18459799]. Reviewed in Reitzer, L., Catabolism of Amino Acids and Related Compounds, Module 3.4.7.
